MNXR204094: reaction in the MetaNetX namespace

Reaction: N-acetyl-5-aminosalicylic acid (MNXM19565) [side 1] + H(+) (MNXM1) [side 2] + ADP (MNXM40333) [side 2] + phosphate (MNXM9) [side 2] = N-acetyl-5-aminosalicylic acid (MNXM19565) [side 2] + ATP (MNXM3) [side 2] + H2O (WATER) [side 2]
Mass and charge balanced. Transport between compartments.
Compounds:
- N-acetyl-5-aminosalicylic acid (MNXM19565; chebi:89810), C9H9NO4, charge 0, SMILES CC(=O)NC1=CC=C(O)C(C(=O)O)=C1
- H(+) (MNXM1; mnx:PROTON), H, charge 1, SMILES [H+]
- ADP (MNXM40333; chebi:456216), C10H12N5O10P2, charge -3, SMILES NC1=NC=NC2=C1N=CN2[C@@H]1O[C@H](COP(=O)([O-])OP(=O)([O-])[O-])[C@@H](O)[C@H]1O
- phosphate (MNXM9; chebi:43474), HO4P, charge -2, SMILES [H]OP(=O)([O-])[O-]
- ATP (MNXM3; chebi:30616), C10H12N5O13P3, charge -4, SMILES NC1=NC=NC2=C1N=CN2[C@@H]1O[C@H](COP(=O)([O-])OP(=O)([O-])OP(=O)([O-])[O-])[C@@H](O)[C@H]1O
- H2O (WATER; mnx:WATER), H2O, charge 0, SMILES [H]O[H]

The same reaction in each source database:
- VMH AC5ASAabc: Water [cytosol] + ATP [cytosol] + N-Acetyl-5-Aminosalicylic Acid [cytosol] => h [cytosol] + ADP [cytosol] + hydrogenphosphate [cytosol] + N-Acetyl-5-Aminosalicylic Acid [extracellular]
- VMH AC5ASAabcpp: Water [cytosol] + ATP [cytosol] + N-Acetyl-5-Aminosalicylic Acid [cytosol] => h [cytosol] + ADP [cytosol] + hydrogenphosphate [cytosol] + N-Acetyl-5-Aminosalicylic Acid [periplasm]
